MNXR204212: reaction in the MetaNetX namespace

Reaction: (25R)-3alpha,7alpha,12alpha-trihydroxy-5beta-cholestan-26-oyl-CoA (MNXM1103601) = 3alpha,7alpha,12alpha-Trihydroxy-5beta-cholestanoyl-CoA(S) (MNXM1560575)
Mass and charge balanced.
Compounds:
- (25R)-3alpha,7alpha,12alpha-trihydroxy-5beta-cholestan-26-oyl-CoA (MNXM1103601; chebi:58677), C48H76N7O20P3S, charge -4, SMILES C[C@H](CCC[C@@H](C)[C@H]1CC[C@H]2[C@@H]3[C@H](O)C[C@@H]4C[C@H](O)CC[C@]4(C)[C@H]3C[C@H](O)[C@]12C)C(=O)SCCNC(=O)CCNC(=O)[C@H](O)C(C)(C)COP(=O)([O-])OP(=O)([O-])OC[C@H]1O[C@@H](N2C=NC3=C2N=CN=C3N)[C@H](O)[C@@H]1OP(=O)([O-])[O-]
- 3alpha,7alpha,12alpha-Trihydroxy-5beta-cholestanoyl-CoA(S) (MNXM1560575; vmhM:cholcoas), C48H76N7O20P3S, charge -4, SMILES C[C@H](CCC[C@H](C)C(=O)SCCN=C([O-])CCN=C([O-])C(O)C(C)(C)COP(=O)(O)OP(=O)(O)OC[C@H]1OC(N2C=NC3=C(N)N=CN=C32)C(O)C1OP(=O)([O-])[O-])[C@H]1CC[C@H]2C3[C@H](O)C[C@@H]4C[C@H](O)CCC4(C)[C@H]3C[C@H](O)C12C

The same reaction in each source database:
- VMH AMACRp: (25R)-3alpha,7alpha,12alpha-trihydroxy-5beta-cholestan-26-oyl-CoA(4-) => 3alpha,7alpha,12alpha-Trihydroxy-5beta-cholestanoyl-CoA(S)
- VMH AMACRr: (25R)-3alpha,7alpha,12alpha-trihydroxy-5beta-cholestan-26-oyl-CoA(4-) => 3alpha,7alpha,12alpha-Trihydroxy-5beta-cholestanoyl-CoA(S)
- VMH HMR_1635: (25R)-3alpha,7alpha,12alpha-trihydroxy-5beta-cholestan-26-oyl-CoA(4-) => 3alpha,7alpha,12alpha-Trihydroxy-5beta-cholestanoyl-CoA(S)
